Pathway figure: MicroRNA Regulation of Smooth Muscle Phenotype
Paper: MicroRNA Regulation of Smooth Muscle Phenotype. Sachindra R. Joshi, et al. Mol Cell Pharmacol. ;4(1):1-16. PMC4190587, F3
Candidate Homo sapiens genes, from OCR of the figure and alias matching: SRC, KLF5, MYOCD, KLF4, RHOA, RHO, PIM1, CCND2, ELK1
Candidate Mus musculus genes, from OCR of the figure and alias matching: Src, Klf5, Myocd, Klf4, Rhoa, Rho, Ccnd2

Caption: The signaling pathways illustrate validated targets of miRNAs and miRNA families that control smooth muscle-restricted gene expression by serum response factor (SRF) and its co-regulators myocardin (Myocd), KLF4, KLF5 and Elk-1. See for supporting references. Red lines indicate silencing of protein expression or inhibition of miRNA expression by pathway components. Green arrows indicate activation or upregulation of the pathway component. Black arrows illustrate known protein-protein interactions in the core SRF-dependent regulation of smooth muscle restricted gene expression program.
